Pathway figure: Oxidative stress‐induced Aurora B signalling pathway
Paper: Aurora B prevents aneuploidy via MAD2 during the first mitotic cleavage in oxidatively damaged embryos. Jiena Li, et al. Cell Prolif. 2019 Sep;52(5):e12657. PMC6797512, F6

Caption: Oxidative stress‐induced Aurora B signalling pathway. Schematic representation shows of a model for Aurora B promotion of aneuploidy repair via Mad2‐mediated activation of SAC
